Pathway: 1,4-dihydroxy-2-naphthoate biosynthesis
Organism: Saccharopolyspora erythraea (strain ATCC 11635 / DSM 40517 / JCM 4748 / NBRC 13426 / NCIMB 8594 / NRRL 2338)

Class: Quinol/quinone metabolism

Sub-pathway: 1,4-dihydroxy-2-naphthoate from chorismate
Step 2 of 7: 2-succinyl-5-enolpyruvyl-6-hydroxy-3-cyclohexene-1-carboxylate synthase, gene menD (SACE_6913), UniProt A4FPV1, EC 2.2.1.9
  isochorismate + 2-oxoglutarate + H(+) = 5-enolpyruvoyl-6-hydroxy-2-succinyl-cyclohex-3-ene-1-carboxylate + CO2 [RHEA:25593]
  Cofactors: Mg(2+), Mn(2+), thiamine diphosphate
  Function: Catalyzes the thiamine diphosphate-dependent decarboxylation of 2-oxoglutarate and the subsequent addition of the resulting succinic semialdehyde-thiamine pyrophosphate anion to isochorismate to yield 2-succinyl-5-enolpyruvyl-6-hydroxy-3-cyclohexene-1-carboxylate (SEPHCHC).
  Evidence for the pathway: by sequence model
